# periplasmic divalent cation tolerance protein
KEGG ortholog K03926
Symbol: cutA

Functional classification:
KEGG Orthology (KO) > Not Included in Pathway or Brite > Unclassified: signaling and cellular processes > Others

Genes in model organisms:
Homo sapiens (human): CUTA
Mus musculus (house mouse): Cuta, Cutal
Drosophila melanogaster (fruit fly): CG11590
Caenorhabditis elegans (nematode): F35G12.7
Arabidopsis thaliana (thale cress): CUTA
Escherichia coli K-12 MG1655: cutA
Rattus norvegicus (rat): Cuta, Cutal
Danio rerio (zebrafish): 100535353, zgc:63972
Oryza sativa japonica (Japanese rice): CUTA1

Cross-references:
COG: COG1324

References:
Burkhead JL et al. The Arabidopsis thaliana CUTA gene encodes an evolutionarily conserved copper binding chloroplast protein. Plant J 34:856-67 (2003) doi:10.1046/j.1365-313x.2003.01769.x
